enviPath rule Saccharin > Catechol: O=[#6]-1-[#7]([H])S(=O)(=O)[c:2]2[c:14]([H])[c:13]([H])[c:12]([H])[c:11]([H])[c:1]-12>>[#8]([H])-[c:1]1[c:11]([H])[c:12]([H])[c:13]([H])[c:14]([H])[c:2]1-[#8]([H])

O=[#6]-1-[#7]([H])S(=O)(=O)[c:2]2[c:14]([H])[c:13]([H])[c:12]([H])[c:11]([H])[c:1]-12
[#8]([H])-[c:1]1[c:11]([H])[c:12]([H])[c:13]([H])[c:14]([H])[c:2]1-[#8]([H])